Curated chemical-gene interactions, Comparative Toxicogenomics Database
Organism: Homo sapiens

The compound binds to protein:
- THRB (PMID 29763311)

Compound: tetrabromobisphenol-S-bis(2,3-dibromopropyl ether) (MeSH C555802)
